# ribonuclease HII
KEGG ortholog K03470
Symbol: rnhB
EC: 3.1.26.4

Pathways
DNA replication (map03030)

Functional classification
KEGG Orthology (KO) > Brite Hierarchies > Protein families: genetic information processing > DNA replication proteins
Enzymes > 3. Hydrolases > 3.1  Acting on ester bonds > 3.1.26  Endoribonucleases producing 5'-phosphomonoesters > 3.1.26.4  ribonuclease H
DNA replication proteins > Prokaryotic type > DNA Replication Elongation Factors > Elongation factors (bacterial) > RNase H
DNA replication proteins > Prokaryotic type > DNA Replication Elongation Factors > Elongation factors (archaeal) > RNase H

Genes in model organisms
Escherichia coli K-12 MG1655: rnhB
Bacillus subtilis subsp. subtilis 168: rnhB
Mycobacterium tuberculosis H37Rv: rnhB
Pseudomonas aeruginosa PAO1: rnhB
Synechocystis sp. PCC 6803: rhnB

Cross-references
COG: COG0164
GO: 0004523

References
Tomasiewicz HG and McHenry CS. Sequence analysis of the Escherichia coli dnaE gene. J Bacteriol 169:5735-44 (1987) PMID:3316192
Stillman B. Smart machines at the DNA replication fork. Cell 78:725-8 (1994) PMID:8087839
